MNXR132447: reaction in the MetaNetX namespace

Reaction: Enzyme-ligand complex = Threonine deaminase + L-valine
Not balanced or not checked.
Compounds:
- Enzyme-ligand complex (MNXM162296; sabiorkM:29030)
- Threonine deaminase (MNXM165180; sabiorkM:29606)
- L-valine (MNXM199; chebi:57762), C5H11NO2, charge 0, SMILES CC(C)[C@H]([NH3+])C(=O)[O-]

The same reaction in each source database:
- SABIO-RK 13903: Valine + Threonine deaminase = Enzyme-ligand complex
